TGF-beta (transforming growth factor-beta)
Signalling relations curated in SPIKE. Organism: Homo sapiens.

- Family with members: TGFB2, TGFB1, TGFB3
- Downstream: TGF-beta activates (+) TGFbR by physical interaction [Liu 2010, PMID 20704570]